Reaction: beta-D-xylose (MNXM5071) = H2O (WATER)
Not balanced or not checked.
Compounds:
- beta-D-xylose (MNXM5071; chebi:28161), C5H10O5, charge 0, SMILES O[C@@H]1[C@@H](O)[C@H](O)OC[C@H]1O
- H2O (WATER; mnx:WATER), H2O, charge 0, SMILES [H]O[H]

The same reaction in each source database:
- ModelSEED: beta-D-Xylose = H2O

Names: D-xylose xylohydrolase; R01433; xylan 1,4-beta-xylosidase
EC numbers: 3.2.1.37 (xylan 1,4-beta-xylosidase)
Source identifiers: ModelSEED rxn15194
MetaNetX MNXR173198
